Peptidoglycan biosynthesis in Nitrosomonas eutropha (strain DSM 101675 / C91 / Nm57)

Class: Cell wall biogenesis

Member: D-alanine--D-alanine ligase, gene ddl (Neut_0243), UniProt Q0AJE4, EC 6.3.2.4
  2 D-alanine + ATP = D-alanyl-D-alanine + ADP + phosphate + H(+) [RHEA:11224]
  Cofactors: Mg(2+), Mn(2+)
  Location: Cytoplasm
  Function: Cell wall formation.
  Evidence for the pathway: by sequence model
Member: Phospho-N-acetylmuramoyl-pentapeptide-transferase, gene mraY (Neut_0249), UniProt Q0AJD8, EC 2.7.8.13
  UDP-N-acetyl-alpha-D-muramoyl-L-alanyl-gamma-D-glutamyl-meso-2,6-diaminopimeloyl-D-alanyl-D-alanine + di-trans,octa-cis-undecaprenyl phosphate = di-trans,octa-cis-undecaprenyl diphospho-N-acetyl-alpha-D-muramoyl-L-alanyl-D-glutamyl-meso-2,6-diaminopimeloyl-D-alanyl-D-alanine + UMP [RHEA:28386]
  Cofactors: Mg(2+)
  Location: Cell inner membrane; Multi-pass membrane protein
  Function: Catalyzes the initial step of the lipid cycle reactions in the biosynthesis of the cell wall peptidoglycan: transfers peptidoglycan precursor phospho-MurNAc-pentapeptide from UDP-MurNAc-pentapeptide onto the lipid carrier undecaprenyl phosphate, yielding undecaprenyl-pyrophosphoryl-MurNAc-pentapeptide, known as lipid I.
  Evidence for the pathway: by sequence model
Member: Biosynthetic peptidoglycan transglycosylase, gene mtgA (Neut_0495), UniProt Q0AIQ0, EC 2.4.99.28
  [GlcNAc-(1->4)-Mur2Ac(oyl-L-Ala-gamma-D-Glu-L-Lys-D-Ala-D-Ala)](n)-di-trans,octa-cis-undecaprenyl diphosphate + beta-D-GlcNAc-(1->4)-Mur2Ac(oyl-L-Ala-gamma-D-Glu-L-Lys-D-Ala-D-Ala)-di-trans,octa-cis-undecaprenyl diphosphate = [GlcNAc-(1->4)-Mur2Ac(oyl-L-Ala-gamma-D-Glu-L-Lys-D-Ala-D-Ala)](n+1)-di-trans,octa-cis-undecaprenyl diphosphate + di-trans,octa-cis-undecaprenyl diphosphate + H(+) [RHEA:23708]
  Location: Cell inner membrane; Single-pass membrane protein
  Function: Peptidoglycan polymerase that catalyzes glycan chain elongation from lipid-linked precursors.
  Evidence for the pathway: by sequence model
Member: UDP-N-acetylglucosamine 1-carboxyvinyltransferase, gene murA (Neut_1556), UniProt Q0AFT2, EC 2.5.1.7
  phosphoenolpyruvate + UDP-N-acetyl-alpha-D-glucosamine = UDP-N-acetyl-3-O-(1-carboxyvinyl)-alpha-D-glucosamine + phosphate [RHEA:18681]
  Location: Cytoplasm
  Evidence for the pathway: by sequence model
Member: UDP-N-acetylenolpyruvoylglucosamine reductase, gene murB (Neut_0244), UniProt Q0AJE3, EC 1.3.1.98
  UDP-N-acetyl-alpha-D-muramate + NADP(+) = UDP-N-acetyl-3-O-(1-carboxyvinyl)-alpha-D-glucosamine + NADPH + H(+) [RHEA:12248]
  Cofactors: FAD
  Location: Cytoplasm
  Evidence for the pathway: by sequence model
Member: UDP-N-acetylmuramate--L-alanine ligase, gene murC (Neut_0245), UniProt Q0AJE2, EC 6.3.2.8
  UDP-N-acetyl-alpha-D-muramate + L-alanine + ATP = UDP-N-acetyl-alpha-D-muramoyl-L-alanine + ADP + phosphate + H(+) [RHEA:23372]
  Location: Cytoplasm
  Evidence for the pathway: by sequence model
Member: UDP-N-acetylmuramoylalanine--D-glutamate ligase, gene murD (Neut_0248), UniProt Q0AJD9, EC 6.3.2.9
  UDP-N-acetyl-alpha-D-muramoyl-L-alanine + D-glutamate + ATP = UDP-N-acetyl-alpha-D-muramoyl-L-alanyl-D-glutamate + ADP + phosphate + H(+) [RHEA:16429]
  Location: Cytoplasm
  Evidence for the pathway: by sequence model
Member: UDP-N-acetylglucosamine--N-acetylmuramyl-(pentapeptide) pyrophosphoryl-undecaprenol N-acetylglucosamine transferase, gene murG (Neut_0246), UniProt Q0AJE1, EC 2.4.1.227
  di-trans,octa-cis-undecaprenyl diphospho-N-acetyl-alpha-D-muramoyl-L-alanyl-D-glutamyl-meso-2,6-diaminopimeloyl-D-alanyl-D-alanine + UDP-N-acetyl-alpha-D-glucosamine = di-trans,octa-cis-undecaprenyl diphospho-[N-acetyl-alpha-D-glucosaminyl-(1->4)]-N-acetyl-alpha-D-muramoyl-L-alanyl-D-glutamyl-meso-2,6-diaminopimeloyl-D-alanyl-D-alanine + UDP + H(+) [RHEA:31227]
  Location: Cell inner membrane; Peripheral membrane protein; Cytoplasmic side
  Evidence for the pathway: by sequence model
